Pathway figure: Complete decomposition pathway of C4F7NO•
Paper: On the Stability
of Perfluoroisobutyronitrile in High-Voltage
Circuit Breaker: A Computational Study. Muhammad Bilal Arif, et al. ACS Omega. 2025 Oct 15;10(42). PMC12572998, F7

Caption: Complete decomposition pathway of C4F7NO•. Only stable intermediates, characterized as local energy minima on the reaction paths, are reported. Carbon atoms are in gray, fluorine atoms in light blue, nitrogen atoms in blue, and oxygens in red
